ARMC5 mediates RNA polymerase II transcription initiation surveillance by mediating ubiquitination and degradation of POLR2A (Human).
Organism: Homo sapiens
Type: Gene Ontology causal activity model

Steps, upstream to downstream:
1. RNA polymerase II CTD heptapeptide repeat S5 kinase activity, enabled by CDK7 [PMID 26257281]
   input: POLR2A [PMID 26257281]
   occurs in: nucleus [PMID 10958787]
   part of: transcription initiation at RNA polymerase II promoter [PMID 26257281]
   directly positively regulates (+) step 3 (DSIF complex RNA polymerase inhibitor activity) [PMID 26257281]; step 2 (NELF complex RNA polymerase inhibitor activity) [PMID 26257281]

2. RNA polymerase inhibitor activity, enabled by NELF complex (made of NELFA, NELFB, NELFCD, NELFE) [PMID 10199401]
   occurs in: nucleus [PMID 11150502]
   part of: transcription pausing by RNA polymerase II [PMID 10199401]
   is causally upstream of, positive effect (+) step 5 (ARMC5 ubiquitin-like ligase-substrate adaptor activity) [PMID 10199401]

3. RNA polymerase inhibitor activity, enabled by DSIF complex (made of SUPT4H1, SUPT5H) [PMID 9450929]
   occurs in: nucleus [PMID 10075709]
   part of: transcription pausing by RNA polymerase II [PMID 9450929]
   is causally upstream of, positive effect (+) step 5 (ARMC5 ubiquitin-like ligase-substrate adaptor activity) [PMID 9450929]

4. ubiquitin ligase complex scaffold activity, enabled by CUL3 [PMID 23453970]
   part of: proteasome-mediated ubiquitin-dependent protein catabolic process (part of proteasome-mediated ubiquitin-dependent protein catabolic process) [PMID 39667934]
   directly positively regulates (+) step 5 (ARMC5 ubiquitin-like ligase-substrate adaptor activity) [PMID 23453970]

5. ubiquitin-like ligase-substrate adaptor activity, enabled by ARMC5 [PMID 39504960, PMID 39667934]
   input: POLR2A [PMID 39504960, PMID 39667934]
   occurs in: chromatin [PMID 39667934]
   part of: proteasome-mediated ubiquitin-dependent protein catabolic process (part of RNA polymerase II transcription initiation surveillance) [PMID 39504960, PMID 39667934]
   directly positively regulates (+) step 6 (RBX1 ubiquitin protein ligase activity) [PMID 39504960, PMID 39667934]

6. ubiquitin protein ligase activity, enabled by RBX1 [PMID 39667934]
   input: POLR2A [PMID 39667934]
   part of: proteasome-mediated ubiquitin-dependent protein catabolic process (part of RNA polymerase II transcription initiation surveillance) [PMID 39667934]
   directly negatively regulates (-) step 7 (POLR2A DNA-directed RNA polymerase activity) [PMID 39667934]

7. DNA-directed RNA polymerase activity, enabled by POLR2A [PMID 23748380, PMID 9852112]
   occurs in: chromosome [PMID 28076779]
   part of: transcription elongation by RNA polymerase II (part of transcription by RNA polymerase II) [PMID 9852112]

Gene products: ARMC5, CDK7, CUL3, NELFA, NELFB, NELFCD, NELFE, POLR2A, RBX1, SUPT4H1, SUPT5H